MNXR155794: Transport of 3Beta-Hydroxyandrost-5-En-17-One

Reaction: H(+) (MNXM1) [side 1] + ADP (MNXM40333) [side 1] + 3beta-hydroxyandrost-5-en-17-one (MNXM731293) [side 2] + phosphate (MNXM9) [side 1] = ATP (MNXM3) [side 1] + 3beta-hydroxyandrost-5-en-17-one (MNXM731293) [side 1] + H2O (WATER) [side 1]
Mass and charge balanced. Transport between compartments.
Compounds:
- H(+) (MNXM1; mnx:PROTON), H, charge 1, SMILES [H+]
- ADP (MNXM40333; chebi:456216), C10H12N5O10P2, charge -3, SMILES NC1=NC=NC2=C1N=CN2[C@@H]1O[C@H](COP(=O)([O-])OP(=O)([O-])[O-])[C@@H](O)[C@H]1O
- 3beta-hydroxyandrost-5-en-17-one (MNXM731293; chebi:28689), C19H28O2, charge 0, SMILES C[C@]12CC[C@H](O)CC1=CC[C@@H]1[C@@H]2CC[C@]2(C)C(=O)CC[C@@H]12
- phosphate (MNXM9; chebi:43474), HO4P, charge -2, SMILES [H]OP(=O)([O-])[O-]
- ATP (MNXM3; chebi:30616), C10H12N5O13P3, charge -4, SMILES NC1=NC=NC2=C1N=CN2[C@@H]1O[C@H](COP(=O)([O-])OP(=O)([O-])OP(=O)([O-])[O-])[C@@H](O)[C@H]1O
- H2O (WATER; mnx:WATER), H2O, charge 0, SMILES [H]O[H]

The same reaction in each source database:
- BiGG DHEAte (Transport of 3Beta-Hydroxyandrost-5-En-17-One): ADP C10H12N5O10P2 [cytosol] + H+ [cytosol] + Phosphate [cytosol] + Dehydroepiandrosterone [extracellular] = ATP C10H12N5O13P3 [cytosol] + H2O H2O [cytosol] + Dehydroepiandrosterone [cytosol]
- VMH DHEAte: Water [cytosol] + ATP [cytosol] + 3beta-hydroxyandrost-5-en-17-one [cytosol] => h [cytosol] + ADP [cytosol] + hydrogenphosphate [cytosol] + 3beta-hydroxyandrost-5-en-17-one [extracellular]
